PIRAT1 (Homo sapiens): relations recorded in Comparative Toxicogenomics Database

PIRAT1 is affected by gold molecular entity [PMID 34973136].